MNXR133747: xylan 1,4-beta-xylosidase

Reaction: 2,4,6-Trichlorophenyl-beta-D-xylopyranoside (MNXM165604) + H2O (WATER) = 2,4,6-trichlorophenol (MNXM4958) + aldehydo-D-xylose (MNXM734573)
Not balanced or not checked.
Compounds:
- 2,4,6-Trichlorophenyl-beta-D-xylopyranoside (MNXM165604; sabiorkM:22834)
- H2O (WATER; mnx:WATER), H2O, charge 0, SMILES [H]O[H]
- 2,4,6-trichlorophenol (MNXM4958; chebi:140426), C6H2Cl3O, charge -1, SMILES [O-]C1=C(Cl)C=C(Cl)C=C1Cl
- aldehydo-D-xylose (MNXM734573; chebi:15936), C5H10O5, charge 0, SMILES O=C[C@H](O)[C@@H](O)[C@H](O)CO
EC numbers: 3.2.1.37 (xylan 1,4-beta-xylosidase)

The same reaction in each source database:
- SABIO-RK 8184: H2O + 2,4,6-Trichlorophenyl-beta-D-xylopyranoside = D-Xylose + 2,4,6-Trichlorophenol
